Betalain biosynthesis
Betaxanthins as Substrates for Tyrosinase. An Approach to the Role of Tyrosinase in the Biosynthetic Pathway of Betalains. Fernando Gandía-Herrero, et al. Plant Physiol. 2005 May;138(1):421-432. PMC1104195, F2

Betalain biosynthesis. In this scheme, a general overview of the main steps proposed by several authors is provided. For an in-depth review, see . Steps 10 to 13 are proposed here and imply a major role for tyrosinase and the fusion of the routes leading to betaxanthins and betacyanins.
